Primisulfuron
KEGG compound C18883

## Properties
- Formula: C14H10F4N4O7S
- Exact mass: 454.0206
- Mol weight: 454.31

## Classification
- Pesticides > Pesticides > Herbicides > Sulfonylurea herbicides

## Cross-references
- CAS: 113036-87-6
- PubChem: 124489555
